BMPR1A+BMPR1B+BMPR2
Organism: Homo sapiens
Identifier: complex of O00238_P36894_Q13873

Regulation collected from pathway and interaction resources:
BMP4 (Bone morphogenetic protein 4) activates BMPR1A+BMPR1B+BMPR2 [SIGNOR; PMID 11282024, 7673243, 8006002]
BMP2 (Bone morphogenetic protein 2) activates BMPR1A+BMPR1B+BMPR2 [SIGNOR; PMID 11714695, 7791754]
BMP7 (Bone morphogenetic protein 7) activates BMPR1A+BMPR1B+BMPR2 [SIGNOR; PMID 7644468, 7791754]
NOG (Noggin) inhibits BMPR1A+BMPR1B+BMPR2 [SIGNOR; PMID 12478285, 22298955]
BMP15 (Bone morphogenetic protein 15) activates BMPR1A+BMPR1B+BMPR2 [SIGNOR; PMID 16446785]
BMPR1A+BMPR1B+BMPR2 complex activates BMPR1A+BMPR1B+BMPR2 [SIGNOR; PMID 18756288]
GDF6 (Growth/differentiation factor 6) activates BMPR1A+BMPR1B+BMPR2 [SIGNOR; PMID 16049014]

Intercellular roles and location: cell surface, extracellular, plasma membrane, plasma membrane transmembrane, receptor, transmembrane